Caption: An involvement of reactive oxygen species in intracellular signaling. ROS-mediated signaling pathway is involved kinases (CaMKII, PKG, PKA, ERK, PI3K, Akt, PKC, PDK, JNK, Kinase p38), phosphatases (PTEN, PP1, other protein phosphatases), transcription factors (HIF, STAT, NF-κB), Ca2+ transport system.
Paper: Reactive Oxygen Species as Intracellular Signaling Molecules in the  Cardiovascular System. Andrey V. Krylatov, et al. Curr Cardiol Rev. 2018 Nov;14(4):290-300. PMC6300799, F1
Pathway figure: An involvement of reactive oxygen species in intracellular signaling
